N(omega)-(L-Arginino)succinate (cpd29673) in ModelSEED biochemistry

formula C10H17N4O6, charge -1

BiGG argsuc

Formed in:
- ATP + L-Aspartate + Citrulline <=> PPi + AMP + H+ + N(omega)-(L-Arginino)succinate (rxn29991, EC 6.3.4.5)
Consumed in:
- N(omega)-(L-Arginino)succinate <=> L-Arginine + Fumarate (rxn29990, EC 4.3.2.1)